CTP biosynthesis via de novo pathway in Streptococcus pyogenes serotype M12 (strain MGAS2096)

Class: Pyrimidine metabolism

Sub-pathway: UDP from UMP (UMPK route)
Step 1 of 1: Uridylate kinase, gene pyrH (MGAS2096_Spy0397), UniProt Q1JD59, EC 2.7.4.22
  UMP + ATP = UDP + ADP [RHEA:24400]
  Regulation: Allosterically activated by GTP. Inhibited by UTP.
  Location: Cytoplasm
  Function: Catalyzes the reversible phosphorylation of UMP to UDP.
  Evidence for the pathway: by sequence model

Sub-pathway: CTP from UDP
Step 2 of 2: CTP synthase, gene pyrG (MGAS2096_Spy1633), UniProt Q1J9X6, EC 6.3.4.2
  UTP + L-glutamine + ATP + H2O = CTP + L-glutamate + ADP + phosphate + 2 H(+) [RHEA:26426]
  L-glutamine + H2O = L-glutamate + NH4(+) [RHEA:15889]
  UTP + NH4(+) + ATP = CTP + ADP + phosphate + 2 H(+) [RHEA:16597]
  Regulation: Allosterically activated by GTP, when glutamine is the substrate; GTP has no effect on the reaction when ammonia is the substrate. The allosteric effector GTP functions by stabilizing the protein conformation that binds the tetrahedral intermediate(s) formed during glutamine hydrolysis. Inhibited by the product CTP, via allosteric rather than competitive inhibition.
  Function: Catalyzes the ATP-dependent amination of UTP to CTP with either L-glutamine or ammonia as the source of nitrogen. Regulates intracellular CTP levels through interactions with the four ribonucleotide triphosphates.
  Evidence for the pathway: by sequence model
